Organism: Desulfovibrio salexigens DSM 2638
Source: RegPrecise 3
Regulator type: Transcription factor
Regulation mode: activator
Size: 1 genes in 1 operons
Method: comparative genomics reconstruction; positions are relative to the first gene's start codon

Regulated operons:
- ald. Sites: TGGTAACATTACCTACCA at -413 (score 4.6); TGGAAACATTAGTTACCA at -339 (score 4.9); TGGAAACTTTTATTACCA at -268 (score 5.2). Genes: ald (Desal_3303): Alanine dehydrogenase (EC 1.4.1.1).

Regulon: DVU0569 regulon
Biological process: Amino acid metabolism
Regulator family: Fis
Regulog: DVU0569 - Desulfovibrionales
